Organism: Clostridium beijerinckii (strain ATCC 51743 / NCIMB 8052) (Clostridium acetobutylicum)

Sub-pathway: 7,8-dihydrofolate from 2-amino-4-hydroxy-6-hydroxymethyl-7,8-dihydropteridine diphosphate and 4-aminobenzoate
Step 1 of 2: Dihydropteroate synthase, gene Cbei_0206, UniProt Q05621, EC 2.5.1.15
  (7,8-dihydropterin-6-yl)methyl diphosphate + 4-aminobenzoate = 7,8-dihydropteroate + diphosphate [RHEA:19949]
  Cofactors: Mg(2+)
  Function: Catalyzes the condensation of para-aminobenzoate (pABA) with 6-hydroxymethyl-7,8-dihydropterin diphosphate (DHPt-PP) to form 7,8-dihydropteroate (H2Pte), the immediate precursor of folate derivatives.

Pathway: tetrahydrofolate biosynthesis (cofactor biosynthesis) in Clostridium beijerinckii (strain ATCC 51743 / NCIMB 8052) (Clostridium acetobutylicum).
